Automatic matches of the figure's words to Homo sapiens gene names (unchecked): TLR9, MYD88, SYK, BTK

Caption: Proposed model for the integration of NFAT and NF-κB signalling pathwaysSwollen AF conidia are taken up by macrophages. The AF-containing phagosome rapidly acidifies, resulting in the activation of endosomal PRRs such as TLR9. TLR9 signalling drives BTK activation, which in turn activates phospholipase Cγ (PLCγ) by phosphorylation. PLCγ activation initiates the calcium flux required for calcineurin-mediated NFAT translocation into the nucleus. Additionally, NF-κB translocation is activated from the cell surface and acts in synergy with NFAT for TNF-α production. TNF-α secretion results in neutrophil recruitment which is the cell type required for efficient fungal clearance.
Paper: Phagocytosis-dependent activation of a TLR9–BTK–calcineurin–NFAT pathway co-ordinates innate immunity to Aspergillus fumigatus. Susanne Herbst, et al. EMBO Mol Med. 2015 Mar;7(3):240-258. PMC4364943, F10
Pathway figure: Proposed model for the integration of NFAT and NFKB signalling pathwaysSwollen AF conidia are taken up by macrophages
